A drug

## Properties
* Formula: C3H5O4P. Ca
* Exact mass: 175.9551
* Mol weight: 176.12

## Efficacy
* Antibacterial, Cell wall biosynthesis inhibitor

## Targets
* UDP-N-acetylglucosamine 1-carboxyvinyltransferase

## Pathways of the targets
* Peptidoglycan biosynthesis (ko00550)

## Interactions
* Drug interaction

Name of this drug: Fosfomycin calcium
KEGG drug D07995
Also called: Fosfocin (TN)

## Classification
* Anatomical Therapeutic Chemical (ATC) classification > J ANTIINFECTIVES FOR SYSTEMIC USE > J01 ANTIBACTERIALS FOR SYSTEMIC USE > J01X OTHER ANTIBACTERIALS > J01XX Other antibacterials > J01XX01 Fosfomycin
* Anatomical Therapeutic Chemical (ATC) classification > S SENSORY ORGANS > S02 OTOLOGICALS > S02A ANTIINFECTIVES > S02AA Antiinfectives > S02AA17 Fosfomycin
* Antimicrobials > Antibacterials > Cell wall biosynthesis inhibitor, other > Other peptidoglycan biosynthesis inhibitor

## Comment
* Same as: C13964
* ATC code: J01XX01 S02AA17
* Chemical structure group: DG00633
* Product (DG00633): D00925<US> D02187<JP> D02188<JP>

## Cross-references
* CAS: 26016-98-8
* PubChem: 96024689
* ChEBI: 79400
* LigandBox: D07995
* NIKKAJI: J308.372A
